Ligand: ins-9
Organism: Caenorhabditis elegans

Receptors in cell-cell communication lists:
daf-2 (Insulin-like receptor): listed by Armingol 2022; Insulin signaling; secreted; ILP to IGFR; literature supported